Endoplasmic reticulum membrane complex, EMC2A variant
Organism: Drosophila melanogaster
Complex Portal accession: CPX-2445

Insertase complex required for the post-translational integration of tail-anchored proteins and co-translational insertion of some multi-pass membrane proteins into the endoplasmic reticulum membrane. The complex reduces the energetic cost of insertion by inducing a local thinning of the membrane by approximately 10A, thus decreasing the distance that a substrate's soluble lumenal domain must travel through the hydrophobic bilayer, and also by creating a positively charged patch in the bilayer.

Properties: The EMC extends approximately 200 x 70 x 100 A and has a membrane spanning region composed of twelve hydrophobic transmembrane helices, nine of which form the central ordered core; a basket-shaped hydrophobic vestibule cytosolic region anchored by EMC2 and 8-9; and an L-shaped lumenal region comprised of EMC1, 4, 7, and 10. The ECM2-8 vestibule can bind to a substrate's transmembrane domain and leads to a lumenally-sealed, lipid-exposed intramembrane groove formed by EMC1, 3, 5 and 6.

Gene Ontology: endoplasmic reticulum membrane (GO:0005789); membrane insertase activity (GO:0032977); protein insertion into ER membrane by stop-transfer membrane-anchor sequence (GO:0045050); tail-anchored membrane protein insertion into ER membrane (GO:0071816); EMC complex (GO:0072546)

Components:
1. EMC7 (UniProt A1ZA83)
2. EMC10 (UniProt Q8IPT0)
3. EMC6 (UniProt Q9VBZ8)
4. EMC2A (UniProt Q9VEQ1)
5. EMC1 (UniProt Q9VHY6)
6. EMC5 (UniProt Q9VJ25)
7. EMC3 (UniProt Q9VKR0)
8. EMC4 (UniProt Q9VNQ3)
9. EMC8-9 (ER membrane protein complex subunit 8/9 homolog, UniProt Q9W1Y1)

Evidence: biological system reconstruction evidence based on inference from background scientific knowledge used in manual assertion (ECO:0005547)
References: PMID 31263175